L-lysine + NAD(+) + H2O = (S)-2-amino-6-oxohexanoate + NH4(+) + NADH + H(+)
Rhea reaction RHEA:25117

Left side:
- L-lysine [L-lysinium(1+)]: CHEBI:32551; formula C6H15N2O2, charge 1; SMILES [NH3+]CCCC[C@H]([NH3+])C(=O)[O-]
- NAD(+) [NAD(1−)]: CHEBI:57540; formula C21H26N7O14P2, charge -1; SMILES NC(=O)c1ccc[n+]([C@@H]2O[C@H](COP(=O)([O-])OP(=O)([O-])OC[C@H]3O[C@@H](n4cnc5c(N)ncnc54)[C@H](O)[C@@H]3O)[C@@H](O)[C@H]2O)c1
- H2O [water]: CHEBI:15377; formula H2O, charge 0; SMILES O
Right side:
- (S)-2-amino-6-oxohexanoate [L-allysine zwitterion]: CHEBI:58321; formula C6H11NO3, charge 0; SMILES [NH3+][C@@H](CCCC=O)C(=O)[O-]
- NH4(+) [ammonium]: CHEBI:28938; formula H4N, charge 1; SMILES [NH4+]
- NADH [NADH(2−)]: CHEBI:57945; formula C21H27N7O14P2, charge -2; SMILES NC(=O)C1=CN([C@@H]2O[C@H](COP(=O)([O-])OP(=O)([O-])OC[C@H]3O[C@@H](n4cnc5c(N)ncnc54)[C@H](O)[C@@H]3O)[C@@H](O)[C@H]2O)C=CC1
- H(+) [hydron]: CHEBI:15378; formula H, charge 1; SMILES [H+]
Reaction SMILES (left to right): [NH3+]CCCC[C@H]([NH3+])C(=O)[O-].NC(=O)C1=CC=C[N+]([C@@H]2O[C@H](COP(=O)([O-])OP(=O)([O-])OC[C@H]3O[C@@H](N4C=NC5=C4N=CN=C5N)[C@H](O)[C@@H]3O)[C@@H](O)[C@H]2O)=C1.[H]O[H]>>[H]C(=O)CCC[C@H]([NH3+])C(=O)[O-].[H][N+]([H])([H])[H].NC(=O)C1=CN([C@@H]2O[C@H](COP(=O)([O-])OP(=O)([O-])OC[C@H]3O[C@@H](N4C=NC5=C4N=CN=C5N)[C@H](O)[C@@H]3O)[C@@H](O)[C@H]2O)C=CC1.[H+]
Status: approved, chemically balanced.
Cross-references: MetaCyc RXN-8808; KEGG R00446
Comment: RHEA:25117 part of RHEA:12408.

Literature: PMID:20056607
